Organism: Homo sapiens
EC: 2.4.1.41
Location: Golgi apparatus membrane; Single-pass type II membrane protein
General function: Involved in polypeptide N-acetylgalactosaminyltransfera
Specific function: Catalyzes the initial reaction in O-linked oligosaccharide biosynthesis, the transfer of an N-acetyl-D-galactosamine residue to a serine or threonine residue on the protein receptor. Displays activity toward mucin-derived peptide substrates such as Muc2, Muc5AC, Muc7, and Muc13 (-58). May be involved in O-glycosylation in kidney.
Domains: Glycos_transf_2 (PF00535), Ricin_B_lectin (PF00652)

## Reactions
UDP-N-acetyl-alpha-D-galactosamine + polypeptide = Uridine 5'-diphosphate + N-acetyl-alpha-D-galactosaminyl-polypeptide (experimental data)
UDP-N-acetyl-D-galactosamine + Protein serine = UDP+Tn antigen (experimental data; R05907)

## Associated metabolites
Calcium; Manganese; Uridine diphosphate-N-acetylgalactosamine; Uridine 5'-diphosphate; Lactosamine; UDP-N-acetyl-alpha-D-galactosamine

## Pathways
Mucin type O-glycan biosynthesis (map00512); protein glycosylation

## Gene Ontology
Biological process: protein glycosylation; O-glycan processing; post-translational protein modification
Cellular component: Golgi apparatus; Golgi membrane; integral to membrane
Molecular function: transferase activity, transferring glycosyl groups; polypeptide N-acetylgalactosaminyltransferase activity

## References
PMID 14702039, PMID 15815621, PMID 15489334, PMID 12975309, PMID 12507512

Protein: Polypeptide N-acetylgalactosaminyltransferase 14 (gene GALNT14, UniProt Q96FL9, HMDBP01005, locus 2p23.1); also called GalNAc-T14, Polypeptide GalNAc transferase 14, Protein-UDP acetylgalactosaminyltransferase 14, UDP-GalNAc:polypeptide N-acetylgalactosaminyltransferase 14, pp-GaNTase 14